phosphoenolpyruvate carboxykinase (ATP) (Phosphoenolpyruvate carboxykinase [ATP], pckA, UniProt P22259)

Organism: Escherichia coli K-12
EC: 4.1.1.49

Reactions catalysed
Oxalacetic acid + Adenosine triphosphate => Adenosine diphosphate + Carbon dioxide + Phosphoenolpyruvic acid

Function
Involved in phosphoenolpyruvate carboxykinase (ATP) activity. ATP + oxaloacetate = ADP + phosphoenolpyruvate + CO(2).